Antibacterial innate immune response to muramyl dipeptide. (Human)
Organism: Homo sapiens
Type: Gene Ontology causal activity model

Activities in causal order:
1. peptide:proton symporter activity, enabled by SLC15A2 [direct assay: PMID 31073693]
   N-acetyl-D-muramoyl-L-alanyl-D-isoglutamine(1-) (located in phagocytic vesicle lumen) => N-acetyl-D-muramoyl-L-alanyl-D-isoglutamine(1-) (located in cytosol) [PMID 31073693]
   occurs in: phagocytic vesicle membrane (part of macrophage) [PMID 20406817]
   part of: antibacterial innate immune response [PMID 20406817]

2. transmembrane signaling receptor activity, enabled by TLR2-TLR6 toll-like receptor complex (made of TLR2, TLR6) [direct assay: PMID 20406817]
   occurs in: plasma membrane (part of macrophage) [PMID 20406817]
   part of: toll-like receptor TLR6:TLR2 signaling pathway (part of antibacterial innate immune response) [PMID 20406817]
   small-molecule activator (+): N-acetyl-D-muramoyl-L-alanyl-D-isoglutamine(1-) (located in phagocytic vesicle lumen)
   indirectly positively regulates (+) step 4 (NFKB1 DNA-binding transcription factor activity) [direct assay: PMID 20406817]

3. pattern recognition receptor activity, enabled by NOD2 [direct assay: PMID 31649195]
   occurs in: cytosol (part of macrophage) [PMID 19701189]
   part of: cellular response to muramyl dipeptide (part of antibacterial innate immune response (part of antibacterial innate immune response)) [PMID 21887730]
   small-molecule activator (+): N-acetyl-D-muramoyl-L-alanyl-D-isoglutamine(1-) (located in cytosol)
   indirectly positively regulates (+) step 4 (NFKB1 DNA-binding transcription factor activity) [direct assay: PMID 20406817]

4. DNA-binding transcription factor activity, enabled by NFKB1 [direct assay: PMID 17426251]
   occurs in: nucleus (part of macrophage) [PMID 25411248]
   part of: canonical NF-kappaB signal transduction (part of antibacterial innate immune response) [PMID 34721373]

Gene products: NFKB1, NOD2, SLC15A2, TLR2, TLR6